irx2a (ZFIN:ZDB-GENE-040426-1446)
Organism: Danio rerio
Type: Gene Ontology causal activity model

Annotated activities:
- irx2a acts causally upstream of or within pronephric nephron tubule epithelial cell differentiation [mutant phenotype: PMID 31015532]
- irx2a acts causally upstream of or within retina morphogenesis in camera-type eye [mutant phenotype: PMID 21046643]